A biochemical reaction

Equation
(3Z)-Phytochromobilin + 2 Oxidized ferredoxin <=> Biliverdin + 2 Reduced ferredoxin

Compounds
  Reduced ferredoxin (C00138)
  Oxidized ferredoxin (C00139)
  Biliverdin (C00500, C33H34N4O6)
  (3Z)-Phytochromobilin (C05913, C33H36N4O6)

Substrate-product pairs
  Biliverdin / (3Z)-Phytochromobilin (RC01574)

Pathways
  Porphyrin metabolism (map00860)
  Biosynthesis of secondary metabolites (map01110)

The reaction described above: (3Z)-phytochromobilin:ferredoxin oxidoreductase
KEGG reaction R03678

Enzymes
  phytochromobilin:ferredoxin oxidoreductase (EC 1.3.7.4)

Orthologs
  phytochromobilin:ferredoxin oxidoreductase (HY2, K08101): Arabidopsis HY2

Cross-references
  RHEA: 16380
